Cocaine (part 2 of 2)
Rattus norvegicus, Comparative Toxicogenomics Database, MeSH D003042

- ifenprodil inhibits the reaction [Cocaine results in increased expression of GRIA1 protein] (PMID 19474322)
- ILK mutant form inhibits the reaction [Cocaine results in increased phosphorylation of GRIA1 protein] (PMID 19629758)
- Ondansetron inhibits the reaction [Cocaine results in increased phosphorylation of GRIA1 protein] (PMID 16794574)
- Roscovitine inhibits the reaction [Cocaine results in decreased phosphorylation of GRIA1 protein] (PMID 11268215)
- U 0126 inhibits the reaction [Cocaine results in increased expression of GRIA1 protein] (PMID 19474322)
- Cocaine results in increased phosphorylation of and affects the localization of GRIA2 protein (PMID 18945913)
- GRIA2 results in decreased susceptibility to Cocaine (PMID 12511956)
- 6-methyl-2-(phenylethynyl)pyridine affects the reaction [Cocaine affects the phosphorylation of GRIN1 protein] (PMID 17680995)
- Cocaine affects the phosphorylation of and affects the expression of GRIN1 protein (PMID 17680995)
- Dizocilpine Maleate inhibits the reaction [Cocaine results in increased expression of GRIN1 protein] (PMID 11801363)
- GRIN1 protein affects the susceptibility to Cocaine (PMID 11801363)
- ifenprodil inhibits the reaction [Cocaine results in increased expression of GRIN1 protein] (PMID 19474322)
- ifenprodil inhibits the reaction [Cocaine results in increased expression of GRIN2A protein] (PMID 19474322)
- Dizocilpine Maleate inhibits the reaction [Cocaine results in increased expression of GRIN2B protein] (PMID 11801363)
- GRIN2B protein affects the susceptibility to Cocaine (PMID 11801363)
- ifenprodil inhibits the reaction [Cocaine results in increased expression of GRIN2B protein] (PMID 19474322)
- Ondansetron inhibits the reaction [Cocaine results in decreased phosphorylation of GRIN2B protein] (PMID 16794574)
- Ondansetron inhibits the reaction [Cocaine results in increased expression of GRIN2B protein] (PMID 16794574)
- Cocaine results in decreased expression of and results in decreased activity of GRM5 protein (PMID 20416862)
- Methadone affects the reaction [Cocaine affects the expression of HCRT mRNA] (PMID 18990547)
- (3R)-((2,3-dihydro-5-methyl-3-((4-morpholinyl)methyl)pyrrolo-(1,2,3-de)-1,4-benzoxazin-6-yl)(1-naphthalenyl))methanone promotes the reaction [Cocaine results in decreased expression of HDAC6 protein] (PMID 32312805)
- Cocaine affects the expression of and affects the localization of HOMER1 protein (PMID 19105975)
- 6-methyl-2-(phenylethynyl)pyridine inhibits the reaction [Cocaine results in increased expression of HSPA5 protein] (PMID 17303341)
- Dizocilpine Maleate inhibits the reaction [Cocaine results in increased expression of HSPA5 protein] (PMID 17303341)
- N-phenyl-7-(hydroxyimino)cyclopropa(b)chromen-1a-carboxamide inhibits the reaction [Cocaine results in increased expression of HSPA5 protein] (PMID 17303341)
- SCH 23390 inhibits the reaction [Cocaine results in increased expression of HSPA5 protein] (PMID 17303341)
- Anisomycin inhibits the reaction [Cocaine results in increased expression of HSPA9 protein] (PMID 12422371)
- [(3R)-((2,3-dihydro-5-methyl-3-((4-morpholinyl)methyl)pyrrolo-(1,2,3-de)-1,4-benzoxazin-6-yl)(1-naphthalenyl))methanone co-treated with Cocaine] results in decreased phosphorylation of HTATSF1 protein (PMID 32312805)
- Cocaine inhibits the reaction [8-Hydroxy-2-(di-n-propylamino)tetralin binds to HTR1A protein] (PMID 9723786)
- [3-(1,2,5,6-tetrahydropyrid-4-yl)pyrrolo(3,2-b)pyrid-5-one binds to and results in increased activity of HTR1B protein] which affects the susceptibility to Cocaine (PMID 9822762)
- [5-methoxy 3-(1,2,3,6-tetrahydro-4-pyridinyl)1H indole binds to and results in increased activity of HTR1B protein] which affects the susceptibility to Cocaine (PMID 9822762)
- [CP 94253 binds to and results in increased activity of HTR1B protein] which affects the susceptibility to Cocaine (PMID 9822762)
- Cocaine promotes the reaction [[4-iodo-2,5-dimethoxyphenylisopropylamine binds to and results in increased activity of HTR2A protein] which results in increased secretion of and results in increased abundance of Dopamine] (PMID 10773215)
- Ketanserin inhibits the reaction [Cocaine promotes the reaction [[4-iodo-2,5-dimethoxyphenylisopropylamine binds to and results in increased activity of HTR2A protein] which results in increased secretion of and results in increased abundance of Dopamine]] (PMID 10773215)
- Cocaine inhibits the reaction [Serotonin results in increased activity of HTR3A protein] (PMID 32209479)
- HTR4 protein affects the susceptibility to Cocaine (PMID 9806222)
- [Ro 4-6790 binds to and results in decreased activity of HTR6 protein] which results in decreased susceptibility to Cocaine (PMID 20426879)
- [SB 271046 binds to and results in decreased activity of HTR6 protein] which results in decreased susceptibility to Cocaine (PMID 20426879)
- ILK mutant form inhibits the reaction [Cocaine results in increased expression of SYN1 protein] (PMID 19629758)
- Cocaine promotes the reaction [[SK&F 81297 co-treated with Quinpirole] results in increased expression of JUNB protein] (PMID 12122080)
- NPPC protein inhibits the reaction [Cocaine results in increased expression of JUNB mRNA] (PMID 11860464)
- (3R)-((2,3-dihydro-5-methyl-3-((4-morpholinyl)methyl)pyrrolo-(1,2,3-de)-1,4-benzoxazin-6-yl)(1-naphthalenyl))methanone promotes the reaction [Cocaine results in increased expression of MAPK1 protein] (PMID 32312805)
- Cocaine results in increased phosphorylation of and results in increased activity of MAPK1 protein (PMID 15470197, 16219028, 19474322)
- ifenprodil inhibits the reaction [Cocaine results in increased phosphorylation of and results in increased activity of MAPK1 protein] (PMID 19474322)
- U 0126 inhibits the reaction [Cocaine results in increased phosphorylation of and results in increased activity of MAPK1 protein] (PMID 16219028)
- (3R)-((2,3-dihydro-5-methyl-3-((4-morpholinyl)methyl)pyrrolo-(1,2,3-de)-1,4-benzoxazin-6-yl)(1-naphthalenyl))methanone promotes the reaction [Cocaine results in increased expression of MAPK3 protein] (PMID 32312805)
- Cocaine affects the phosphorylation of and affects the activity of MAPK3 protein (PMID 19457111)
- Cocaine results in increased phosphorylation of and results in increased activity of MAPK3 protein (PMID 15470197, 16219028, 19474322)
- ifenprodil inhibits the reaction [Cocaine results in increased phosphorylation of and results in increased activity of MAPK3 protein] (PMID 19474322)
- U 0126 inhibits the reaction [Cocaine results in increased phosphorylation of and results in increased activity of MAPK3 protein] (PMID 16219028, 19474322)
- Cocaine deficiency promotes the reaction [SMARCA4 protein binds to MEF2D promoter] (PMID 27422367)
- [Cocaine results in increased expression of MIR212 mRNA] which results in increased activity of RAF1 protein (PMID 20613834)
- naltrindole inhibits the reaction [[Thiorphan binds to and results in decreased activity of MME protein] which results in increased susceptibility to Cocaine] (PMID 19279569)
- [Thiorphan binds to and results in decreased activity of MME protein] which results in increased susceptibility to Cocaine (PMID 19279569)
- Prazosin inhibits the reaction [Cocaine results in increased phosphorylation of NCF1 protein] (PMID 15936005)
- SCH 23390 inhibits the reaction [Cocaine results in increased activity of NFKBIA protein] (PMID 19183502)
- (3R)-((2,3-dihydro-5-methyl-3-((4-morpholinyl)methyl)pyrrolo-(1,2,3-de)-1,4-benzoxazin-6-yl)(1-naphthalenyl))methanone promotes the reaction [Cocaine results in increased splicing of NPAS2 mRNA] (PMID 32312805)
- NPPC protein inhibits the reaction [Cocaine results in increased abundance of Dopamine] (PMID 11860464)
- NTS protein inhibits the reaction [Cocaine results in decreased secretion of gamma-Aminobutyric Acid] (PMID 18252810)
- [Enkephalin, D-Penicillamine (2,5)- binds to and results in increased activity of OPRD1 protein] which results in increased susceptibility to Cocaine (PMID 19279569)
- naltrindole inhibits the reaction [[Enkephalin, D-Penicillamine (2,5)- binds to and results in increased activity of OPRD1 protein] which results in increased susceptibility to Cocaine] (PMID 19279569)
- Cocaine affects the reaction [enadoline binds to OPRK1 protein] (PMID 17621646)
- [U 69593 binds to and results in increased activity of OPRK1 protein] inhibits the reaction [Cocaine affects the abundance of Dopamine] (PMID 11113311)
- [CTAP octapeptide binds to and results in decreased activity of OPRM1 protein] inhibits the reaction [POMC protein results in increased susceptibility to Cocaine] (PMID 19279569)
- CTAP octapeptide inhibits the reaction [[Enkephalin, Ala(2)-MePhe(4)-Gly(5)- binds to and results in increased activity of OPRM1 protein] which results in increased susceptibility to Cocaine] (PMID 19279569)
- [Enkephalin, Ala(2)-MePhe(4)-Gly(5)- binds to and results in increased activity of OPRM1 protein] which results in increased susceptibility to Cocaine (PMID 19279569)
- Cocaine affects the reaction [vasotocin, (beta-mercapto-beta,beta-cyclopentamethylenepropionic acid)-O-methyl-Tyr(2)-Thr(4)-Orn(8)-Tyr(9)-NH2 binds to OXTR protein] (PMID 15380831)
- eticlopride inhibits the reaction [Cocaine results in increased expression of POMC protein] (PMID 17001283)
- POMC results in increased susceptibility to Cocaine (PMID 19279569)
- 6-methyl-2-(phenylethynyl)pyridine affects the reaction [Cocaine affects the phosphorylation of PPP1R1B protein] (PMID 17680995)
- Cocaine inhibits the reaction [SK&F 81297 results in increased phosphorylation of PPP1R1B protein] (PMID 11268215)
- Roscovitine affects the reaction [Cocaine affects the phosphorylation of PPP1R1B protein] (PMID 11268215)
- Cocaine affects the activity of and affects the expression of PRKACA protein (PMID 12595601)
- SCH 23390 inhibits the reaction [Cocaine results in increased activity of RELA protein] (PMID 19183502)
- [Cocaine co-treated with Cocaine deficiency] inhibits the reaction [SMURF1 protein binds to RHOA protein] (PMID 30158054)
- [Cocaine co-treated with Cocaine deficiency] results in decreased ubiquitination of RHOA protein (PMID 30158054)
- [Cocaine co-treated with Cocaine deficiency] results in increased expression of and results in decreased activity of RHOA protein (PMID 30158054)
- Cocaine results in increased phosphorylation of and results in increased activity of RPS6KA1 protein (PMID 15470197)
- [Cocaine co-treated with Cocaine deficiency] promotes the reaction [RUNX2 protein binds to SMARCA4 promoter] (PMID 30158054)
- [Cocaine co-treated with Cocaine deficiency] results in increased expression of and results in increased activity of RUNX2 protein (PMID 30158054)
- ipsapirone inhibits the reaction [Cocaine affects the expression of S100B protein] (PMID 8041492)
- Acetylcysteine inhibits the reaction [Cocaine results in decreased expression of SLC1A2 protein] (PMID 19717140)
- Ceftriaxone inhibits the reaction [Cocaine results in decreased expression of SLC1A2 protein] (PMID 19717140)
- Cocaine promotes the reaction [SLC6A3 protein affects the uptake of Dopamine] (PMID 20035724)
- Cocaine results in increased phosphorylation of and results in increased activity of SLC6A3 protein (PMID 20035724)
- vanoxerine affects the reaction [Cocaine affects the expression of SLC6A3 protein] (PMID 11249581)
- SLC6A4 gene mutant form results in increased susceptibility to Cocaine (PMID 20459657)
- SLC6A4 results in decreased susceptibility to Cocaine (PMID 18581099)
- Acetylcysteine inhibits the reaction [Cocaine results in decreased expression of SLC7A11 protein] (PMID 19717140)
- Ceftriaxone inhibits the reaction [Cocaine results in decreased expression of SLC7A11 protein] (PMID 19717140)
- [Cocaine co-treated with Cocaine deficiency] inhibits the reaction [SMURF1 protein binds to SMAD1 protein modified form] (PMID 30158054)
- [Cocaine co-treated with Cocaine deficiency] results in decreased ubiquitination of SMAD1 protein modified form (PMID 30158054)
- [Cocaine co-treated with Cocaine deficiency] results in increased expression of and results in increased phosphorylation of SMAD1 protein (PMID 30158054)
- Cocaine deficiency promotes the reaction [SMARCA4 protein binds to SMAD3 protein] (PMID 27422367)
- [Cocaine co-treated with Cocaine deficiency] inhibits the reaction [SMURF1 protein binds to SMAD5 protein modified form] (PMID 30158054)
- [Cocaine co-treated with Cocaine deficiency] results in increased expression of and results in increased phosphorylation of SMAD5 protein (PMID 30158054)
- [Cocaine co-treated with Cocaine deficiency] results in decreased expression of SMURF1 protein (PMID 30158054)
- acetovanillone inhibits the reaction [Cocaine results in increased activity of XDH protein] (PMID 17217956)

Effects on cell and tissue processes:
- Cocaine results in increased apoptotic DNA fragmentation, in Seminiferous Tubules (PMID 10379789)
- Cocaine results in increased apoptotic DNA fragmentation, in Spermatocytes (PMID 10379789)
- Cocaine results in increased apoptotic DNA fragmentation, in Spermatogonia (PMID 10379789)
- Cocaine results in increased apoptotic DNA fragmentation, in Fetal Heart, Myocardium, Cells, Cultured (PMID 10604926)
- Cocaine results in increased apoptotic DNA fragmentation, in Fetal Heart (PMID 11392460)
- Cocaine results in increased apoptotic DNA fragmentation, in Myocytes, Cardiac (PMID 15685203)
- Cocaine results in increased apoptotic DNA fragmentation, in PC12 Cells (PMID 19183502)
- 2-(2-amino-3-methoxyphenyl)-4H-1-benzopyran-4-one promotes the reaction [Cocaine results in increased apoptotic process], in Fetus, Myocytes, Cardiac, Cells, Cultured (PMID 15365088)
- 4-(4-fluorophenyl)-2-(4-hydroxyphenyl)-5-(4-pyridyl)imidazole promotes the reaction [Cocaine results in increased apoptotic process], in Fetus, Myocytes, Cardiac, Cells, Cultured (PMID 15365088)
- acetyl-aspartyl-glutamyl-valyl-aspartal inhibits the reaction [Cocaine results in increased apoptotic process], in Fetal Heart, Myocardium, Cells, Cultured (PMID 10604926)
- benzyloxycarbonyl-leucyl-glutamyl-histidyl-aspartic acid fluoromethyl ketone inhibits the reaction [Cocaine results in increased apoptotic process], in Fetal Heart, Myocardium, Cells, Cultured (PMID 10604926)
- Cocaine results in increased apoptotic process, in Heart, Muscle Cells (PMID 21424555)
- Cocaine results in increased apoptotic process, in Spermatocytes (PMID 10379789)
- Cocaine results in increased apoptotic process, in Spermatogonia (PMID 10379789)
- Cocaine results in increased apoptotic process, in Seminiferous Tubules (PMID 10379789)
- Cocaine results in increased apoptotic process, in Fetal Heart, Myocardium, Cells, Cultured (PMID 10604926)
- Cocaine results in increased apoptotic process, in Myocytes, Cardiac, Cells, Cultured (PMID 11392460)
- Cocaine results in increased apoptotic process, in Fetal Heart (PMID 11392460, 15685203)
- Cocaine results in increased apoptotic process, in Testis (PMID 12639677)
- Cocaine results in increased apoptotic process, in Fetus, Myocytes, Cardiac, Cells, Cultured (PMID 15365088)
- Cocaine results in increased apoptotic process, in Aorta, Muscle, Smooth, Vascular, Cells, Cultured (PMID 15371167)
- Cocaine results in increased apoptotic process, in Myocardium (PMID 15677681)
- Cocaine results in increased apoptotic process, in Locus Coeruleus, Neurons (PMID 17084983, 17635674)
- Cocaine results in increased apoptotic process, in Fetus, Brain (PMID 18974856)
- Cocaine results in increased apoptotic process, in PC12 Cells (PMID 19183502)
- Cocaine results in increased apoptotic process, in Neurons, Cell Line, Tumor (PMID 29475069)
- Cyclosporine inhibits the reaction [Cocaine results in increased apoptotic process], in Fetal Heart, Myocardium, Cells, Cultured (PMID 10604926)
- Cyclosporine inhibits the reaction [Cocaine results in increased apoptotic process], in Fetus, Myocytes, Cardiac, Cells, Cultured (PMID 15365088)
- MAPK11 protein inhibits the reaction [Cocaine results in increased apoptotic process], in Fetus, Myocytes, Cardiac, Cells, Cultured (PMID 15365088)
- MAPK14 protein promotes the reaction [Cocaine results in increased apoptotic process], in Fetus, Myocytes, Cardiac, Cells, Cultured (PMID 15365088)
- MAPK1 protein inhibits the reaction [Cocaine results in increased apoptotic process], in Fetus, Myocytes, Cardiac, Cells, Cultured (PMID 15365088)
- MAPK3 protein inhibits the reaction [Cocaine results in increased apoptotic process], in Fetus, Myocytes, Cardiac, Cells, Cultured (PMID 15365088)
- Minocycline inhibits the reaction [Cocaine results in increased apoptotic process], in Heart, Muscle Cells (PMID 21424555)
- prolinedithiocarbamate promotes the reaction [Cocaine results in increased apoptotic process], in PC12 Cells (PMID 19183502)
- SB 203580 inhibits the reaction [Cocaine results in increased apoptotic process], in Fetus, Myocytes, Cardiac, Cells, Cultured (PMID 15365088)
- Sodium Salicylate promotes the reaction [Cocaine results in increased apoptotic process], in PC12 Cells (PMID 19183502)
- Cocaine results in increased behavioral response to cocaine (PMID 30483076)
- [Cocaine results in increased behavioral response to cocaine] which results in increased positive regulation of locomotion involved in locomotory behavior (PMID 30483076)
- Cocaine results in decreased cell cycle, in Neurons, Cell Line, Transformed (PMID 18593214)
- Cocaine results in decreased cell growth, in Neurons, Cell Line, Tumor (PMID 29475069)
- Cocaine results in decreased cell growth, in Astrocytes, Cells, Cultured (PMID 29475069)
- CCNA2 inhibits the reaction [Cocaine results in decreased cell population proliferation], in Neurons, Cell Line, Transformed (PMID 18593214)
- Cimetidine inhibits the reaction [Cocaine results in decreased cell population proliferation], in Neurons, Cell Line, Transformed (PMID 18593214)
- Cocaine affects cell population proliferation, in Dentate Gyrus (PMID 20104651)
- Cocaine results in decreased cell population proliferation, in Dentate Gyrus (PMID 16903860)
- Cocaine results in decreased cell population proliferation, in Neurons, Cell Line, Transformed (PMID 18593214)
- Cocaine results in increased cellular response to cocaine, in Nucleus Accumbens (PMID 30483076)
- [Cocaine results in increased cellular response to cocaine] which results in decreased expression of NMUR2 mRNA, in Nucleus Accumbens (PMID 30483076)
- [Cocaine results in increased cellular response to cocaine] which results in decreased expression of NMUR2 protein, in Nucleus Accumbens (PMID 30483076)
- Cocaine results in increased cellular response to DNA damage stimulus, in Neurons, Cell Line, Tumor (PMID 29475069)
- [anhydroecgonine methyl ester co-treated with Cocaine] results in increased dopamine biosynthetic process, in Brain, Nucleus Accumbens (PMID 27129946)
- anhydroecgonine methyl ester promotes the reaction [Cocaine affects dopamine biosynthetic process], in Brain, Neostriatum (PMID 27129946)
- Cocaine results in increased dopamine biosynthetic process, in Brain, Neostriatum (PMID 27129946)
- Cocaine results in increased dopamine biosynthetic process, in Brain, Nucleus Accumbens (PMID 27129946)
- Cocaine affects electron transport chain, in Neurons, Cells, Cultured (PMID 16638611)
- astressin-2B promotes the reaction [Cocaine results in decreased excitatory postsynaptic potential], in Prefrontal Cortex, Neurons (PMID 18184795)
- Cocaine results in decreased excitatory postsynaptic potential, in Nucleus Accumbens, Neurons, Afferent, Synapses (PMID 8774428)
- Cocaine results in decreased excitatory postsynaptic potential, in Prefrontal Cortex, Neurons (PMID 18184795)
- Cocaine results in increased excitatory postsynaptic potential, in Somatosensory Cortex, Pyramidal Cells (PMID 8385746)
- Dopamine promotes the reaction [Raclopride inhibits the reaction [Cocaine results in decreased excitatory postsynaptic potential]], in Prefrontal Cortex, Neurons (PMID 18184795)
- Raclopride inhibits the reaction [Cocaine results in decreased excitatory postsynaptic potential], in Prefrontal Cortex, Neurons (PMID 18184795)
- SCH 23390 inhibits the reaction [SK&F 81297 inhibits the reaction [Cocaine results in decreased excitatory postsynaptic potential]], in Prefrontal Cortex, Neurons (PMID 18184795)
- SK&F 81297 inhibits the reaction [Cocaine results in decreased excitatory postsynaptic potential], in Prefrontal Cortex, Neurons (PMID 18184795)
- Cocaine results in decreased inhibitory postsynaptic potential, in Brain, Neurons (PMID 11790512)
- Sulpiride inhibits the reaction [Cocaine results in decreased inhibitory postsynaptic potential], in Brain, Neurons (PMID 11790512)
- Cocaine results in increased lipid catabolic process, in Neurons, Cell Line, Tumor (PMID 29475069)
- Cocaine results in increased locomotory behavior (PMID 19879923)
- ethyl 2-amino-6-bromo-4-(1-cyano-2-ethoxy-2-oxoethyl)-4H-chromene-3-carboxylate inhibits the reaction [Cocaine results in increased locomotory behavior] (PMID 19879923)
- Cocaine results in increased MAPK cascade, in Heart, Muscle Cells (PMID 21424555)
- Minocycline inhibits the reaction [Cocaine results in increased MAPK cascade], in Heart, Muscle Cells (PMID 21424555)
- Cocaine results in increased membrane lipid catabolic process, in Hippocampus (PMID 16012352)
- (3R)-((2,3-dihydro-5-methyl-3-((4-morpholinyl)methyl)pyrrolo-(1,2,3-de)-1,4-benzoxazin-6-yl)(1-naphthalenyl))methanone promotes the reaction [Cocaine results in increased positive regulation of histone H3-K27 acetylation], in Prefrontal Cortex (PMID 32312805)
- Cocaine results in increased reactive oxygen species biosynthetic process, in Neurons, Cell Line, Tumor (PMID 29475069)
- [Benzodiazepines co-treated with Angiotensin-Converting Enzyme Inhibitors] inhibits the reaction [Cocaine results in increased regulation of blood pressure], in Blood Vessels (PMID 1646895)
- Clonidine inhibits the reaction [Cocaine results in increased regulation of blood pressure], in Cardiovascular System (PMID 10433872)
- Cocaine affects regulation of blood pressure, in Cardiovascular System (PMID 7840303)
- Cocaine affects the reaction [Clonidine affects regulation of blood pressure], in Cardiovascular System (PMID 1171051)
- [Cocaine co-treated with Nandrolone Decanoate] results in increased regulation of blood pressure, in Blood Vessels (PMID 8125204)
- Cocaine promotes the reaction [Norepinephrine results in increased regulation of blood pressure], in Cardiovascular System (PMID 8287915)
- Cocaine results in increased regulation of blood pressure, in Blood Vessels (PMID 1646895, 8125204)
- Cocaine results in increased regulation of blood pressure, in Cardiovascular System (PMID 10433872, 2314194, 8287915)
- Prazosin inhibits the reaction [Cocaine results in increased regulation of blood pressure], in Cardiovascular System (PMID 10433872)
- Cocaine results in increased regulation of cell size, in Myocytes, Cardiac (PMID 15685203)
- Cocaine affects regulation of heart rate, in Cardiovascular System (PMID 9831120)
- Cocaine results in decreased regulation of heart rate, in Embryonic Structures (PMID 2392777)
- Cocaine results in increased regulation of heart rate, in Cardiovascular System (PMID 10854839, 2314194)
- Nandrolone Decanoate promotes the reaction [Cocaine results in increased regulation of heart rate], in Cardiovascular System (PMID 10854839)
- Phentolamine inhibits the reaction [Cocaine results in increased regulation of heart rate], in Cardiovascular System (PMID 2314194)
- Cocaine affects regulation of mitochondrial membrane potential, in Neurons, Cell Line, Tumor (PMID 29475069)
- [Nandrolone Decanoate co-treated with Cocaine] results in decreased regulation of organ growth, in Testis (PMID 8125204)
- [Nandrolone Decanoate co-treated with Cocaine] results in increased regulation of organ growth, in Heart Ventricles (PMID 8125204)
- Cocaine results in increased response to oxidative stress, in Heart, Muscle Cells (PMID 21424555)
- Cocaine results in increased response to oxidative stress, in Corpus Striatum (PMID 15857623)
- Cocaine results in increased response to oxidative stress, in Frontal Lobe (PMID 15857623)
- Cocaine results in increased response to oxidative stress, in Neurons, Cell Line, Transformed (PMID 18593214)
- Cocaine results in increased response to oxidative stress, in Hippocampus (PMID 16012352)
- Cocaine results in increased response to oxidative stress, in Mitochondria (PMID 20566328)
- Minocycline inhibits the reaction [Cocaine results in increased response to oxidative stress], in Heart, Muscle Cells (PMID 21424555)
- mitoquinone inhibits the reaction [Cocaine results in increased response to oxidative stress], in Heart (PMID 20566328)
- Cocaine results in decreased spermatogenesis, in Germ Cells (PMID 10379789)
- Cocaine results in increased superoxide dismutase activity, in Neurons, Cell Line, Tumor (PMID 29475069)
- Atenolol promotes the reaction [Cocaine results in increased vasoconstriction], in Cardiovascular System (PMID 12730277)
- Atropine inhibits the reaction [Cocaine results in increased vasoconstriction], in Cardiovascular System (PMID 12730277)
- Cocaine results in increased vasoconstriction, in Blood Vessels (PMID 12730277)
- Cocaine results in increased vasoconstriction, in Carotid Arteries (PMID 10433872, 9657630)
- Cocaine results in increased vasoconstriction, in Uterus (PMID 2392777)
- Cocaine results in increased vasoconstriction, in Liver (PMID 2735952)
- methoctramine inhibits the reaction [Cocaine results in increased vasoconstriction], in Cardiovascular System (PMID 12730277)
- Oxidopamine inhibits the reaction [Cocaine results in increased vasoconstriction], in Carotid Arteries (PMID 10433872)
- Phentolamine inhibits the reaction [Cocaine results in increased vasoconstriction], in Carotid Arteries (PMID 10433872)
- Prazosin inhibits the reaction [Cocaine results in increased vasoconstriction], in Carotid Arteries (PMID 10433872)
- Cocaine results in increased vasodilation, in Blood Vessels (PMID 12730277)
- ICI 118551 inhibits the reaction [Cocaine results in increased vasodilation], in Hindlimb (PMID 12730277)
- Propranolol inhibits the reaction [Cocaine results in increased vasodilation], in Hindlimb (PMID 12730277)
